3-hydroxybenzoate 6-monooxygenase
KEGG ortholog K22270
Symbol: nagX
EC: 1.14.13.24

Reactions catalysed:
3-Hydroxybenzoate + Oxygen + NADH + H+ <=> 2,5-Dihydroxybenzoate + NAD+ + H2O (R02589)

Pathways:
Benzoate degradation (map00362)
Microbial metabolism in diverse environments (map01120)

Functional classification:
Enzymes > 1. Oxidoreductases > 1.14  Acting on paired donors, with incorporation or reduction of molecular oxygen > 1.14.13  With NADH or NADPH as one donor, and incorporation of one atom of oxygen into the other donor > 1.14.13.24  3-hydroxybenzoate 6-monooxygenase

Cross-references:
COG: COG0654
GO: 0018669

References:
Park M et al. Molecular and biochemical characterization of 3-hydroxybenzoate 6-hydroxylase from Polaromonas naphthalenivorans CJ2. Appl Environ Microbiol 73:5146-52 (2007) doi:10.1128/AEM.00782-07
Yang YF et al. Purification and characterization of the ncgl2923 -encoded 3-hydroxybenzoate 6-hydroxylase from Corynebacterium glutamicum. J Basic Microbiol 50:599-604 (2010) doi:10.1002/jobm.201000053
